# FOXO6
Organism: Homo sapiens
Identifier: A8MYZ6
Protein name: Forkhead box protein O6

Regulation collected from pathway and interaction resources:
1. AKT1 (RAC-alpha serine/threonine-protein kinase) inhibits FOXO6 [Reactome, SIGNOR; PMID 18394876, 21798082]
2. CSNK1A1 (Casein kinase I isoform alpha) inhibits FOXO6 [SIGNOR; PMID 19188143]
3. DYRK1A (Dual specificity tyrosine-phosphorylation-regulated kinase 1A) inhibits FOXO6 [SIGNOR; PMID 19188143]
4. Signalling regulators without a cited paper, each inhibits FOXO6: AKT3 [KEGG, Reactome]; CDK2, CDKN2A, CHUK, EPHB2, MAPK1, NLK, SETD7, TEAD1, USP7 [KEGG]
5. Signalling regulators without a cited paper, each activates FOXO6: MAPK14, MAPK8, MST1, PRKAG2, PRMT1, SLC46A1, STAT3, STK11, STK4 [KEGG]
6. NFIA (Nuclear factor 1 A-type) represses transcription of FOXO6 [SIGNOR; PMID 31838646]
7. NFIB (Nuclear factor 1 B-type) represses transcription of FOXO6 [SIGNOR; PMID 31838646]
8. NFIX (Nuclear factor 1 X-type) represses transcription of FOXO6 [SIGNOR; PMID 31838646]
9. Binding partners, no direction known: ATG12 [KEGG]; ATM [KEGG]; BCL2L11 [KEGG]; BCL6 [KEGG]; BNIP3 [KEGG]; CAT [KEGG]; CCNB3 [KEGG]; CCND1 [KEGG]; CCNG2 [KEGG]; CDK1 [KEGG]; CDKN1A [KEGG]; CDKN1B [KEGG]; CDKN2B [KEGG]; CDKN2D [KEGG]; DEPP1 [KEGG]; ETV6 [KEGG]; FASLG [KEGG]; G6PC1 [KEGG]; GABARAP [KEGG]; GADD45G [KEGG]; GOPC [KEGG]; HEXIM1 [KEGG]; IL7R [KEGG]; KLF2 [KEGG]; PCK1 [KEGG]; PLK4 [KEGG]; RAG1 [KEGG]; RBL2 [KEGG]; S1PR1 [KEGG]; SLC12A9 [KEGG]
10. Binding partners, no direction known: SLC25A22 [KEGG]; SLC33A1 [KEGG]; SLC37A4 [KEGG]; SMC3 [KEGG]; SOD2 [KEGG]; TNFSF10 [KEGG]; TRIM29 [KEGG]; TYMP [KEGG]

Intercellular roles and location: intracellular